Iron-sulfur cluster biosynthesis in Archaeoglobus fulgidus (strain ATCC 49558 / DSM 4304 / JCM 9628 / NBRC 100126 / VC-16)

Class: Cofactor biosynthesis

Member: Cysteine desulfurase IscS 1, gene iscS1 (AF_0186), UniProt O30052, EC 2.8.1.7
  (sulfur carrier)-H + L-cysteine = (sulfur carrier)-SH + L-alanine [RHEA:43892]
  Cofactors: pyridoxal 5'-phosphate
  Location: Cytoplasm
  Function: Master enzyme that delivers sulfur to a number of partners involved in Fe-S cluster assembly, tRNA modification or cofactor biosynthesis. Catalyzes the removal of elemental sulfur atoms from cysteine to produce alanine. Functions as a sulfur delivery protein for Fe-S cluster synthesis onto IscU, an Fe-S scaffold assembly protein, as well as other S acceptor proteins.
  Evidence for the pathway: by sequence model
Member: Cysteine desulfurase IscS 2, gene iscS2 (AF_0564), UniProt O29689, EC 2.8.1.7
  (sulfur carrier)-H + L-cysteine = (sulfur carrier)-SH + L-alanine [RHEA:43892]
  Cofactors: pyridoxal 5'-phosphate
  Location: Cytoplasm
  Function: Catalyzes the removal of elemental sulfur from cysteine to produce alanine (Probable). Binds 1 2Fe-2S cluster per subunit in a crystal formed under reducing conditions; this subunit provides 1 ligand while IscU provides the other 3 ligands. It is likely that Fe-S cluster coordination is flexible as the role of this complex is to build and then hand off Fe-S clusters.
  Evidence for the pathway: by sequence model
